METTL7B: innate immunity interactions
Curated in InnateDB. Organism: Homo sapiens.

METTL7B interacts with EGR1 (physical association; METTL7B dna). chromatin immunoprecipitation assay, monocyte, peripheral blood, PMID 19374776